A compound

[Properties]
  Formula: C15H18O4
  Exact mass: 262.1205
  Mol weight: 262.30

[Classification]
  Phytochemical compounds > Terpenoids > Sesquiterpenoids (C15) > Guaianolide

The compound described above: Grosshemin
KEGG compound C09472

[Cross-references]
  CAS: 22489-66-3
  PubChem: 11663
  KNApSAcK: C00003297
  NIKKAJI: J15.323K
